Pathway figure: Signal pathway of the immune inhibitory receptors.Notes: PD-1 crosslinks the TCR and recruits the SHP-2, which can dephosphorylate the ZAP-70 to prevent the SLP-76 and LAT from being phosphorylated
Paper: The coexpression of multi-immune inhibitory receptors on T lymphocytes in primary non-small-cell lung cancer. Wenjie Guo, et al. Drug Des Devel Ther. 2017;11:3367-3376. PMC5713689, F3
Candidate Homo sapiens genes, from OCR of the figure and alias matching: TIGIT, LAG3, LCK, ZAP70, FOXP3, LAT, RASGRP1, PTEN, TRAF6, MTOR

Caption: Signal pathway of the immune inhibitory receptors.Notes: PD-1 crosslinks the TCR and recruits the SHP-2, which can dephosphorylate the ZAP-70 to prevent the SLP-76 and LAT from being phosphorylated. PD-1 can also restrain the CK2 to stop the phosphorylation of PTEN for inhibiting the PI3K/Akt pathway. FOXP3 can be acetylized by TIP60 and then form a complex with H1.5, which can replace AP-1 in NFAT/AP-1 to downregulate expression of cytokines. CTLA-4 can recruit SHP-2, which can dephosphorylate ZAP-70 and can inhibit the effect of Erk and block the activation signal conducted by the Erk/MEK pathway. LAG-3 combines with the CD3/TCR and then downregulates signal transduction such as inhibiting PLC-γ, changing calcium ionic flow, and downregulating cytokine expression. TIGIT owns ITT-like motif of which Tyr-225 can be phosphorylated. It can recruit adapter protein β-arrestin 2 and then recruit SHIP1, which can block the ubiquitination of TRAF6 to restrain activation of IκBα factor, leading to the failure of NF-κB signal pathways and low cytokine expression.Abbreviations: AP-1, activated protein-1; Akt, protein kinase B; CK2, casein kinase-2; CTLA-4, cytotoxic T-lymphocyte-associated antigen-4; FOXP3, Forkhead box protein-3; LAG-3, lymphocyte activation gene-3; MEK, mitogen-activated protein kinase-extracellular signal-related kinase kinase; NF-κB, nuclear factor of kappa light polypeptide gene enhancer in B cells; NFAT, nuclear factor of activated T cells; P, phosphate; PD-1, programmed death-1; PD-L1, programmed death ligand 1; PLC-γ, phospholipase C gamma; PTEN, phosphatase and tensin homolog deleted on chromosome ten; Ras, Ras protein/small G protein; SHIP1, Scy homology 2 domain-containing inositol phosphatase-1; SHP-2, Scy homology 2 domain-containing protein tyrosine phosphatase-2; TCR, T-cell receptor; TIGIT, T-cell immunoglobulin and ITIM domain; TIP60, Tat-interacting protein (60 kDa); TRAF6, tumor necrosis factor receptor-associated factor 6; ZAP-70, zeta-chain-associated protein kinase-70.
